Notch1: innate immunity interactions
Curated in InnateDB. Organism: Mus musculus.

- Notch1 interacts with Eomes (physical association; Eomes dna). chromatin immunoprecipitation assays, macrophage, splenocyte, PMID 19265115
- Notch1 interacts with Gzmb (physical association; Gzmb dna). chromatin immunoprecipitation assays, macrophage, splenocyte, PMID 19265115
- Notch1 interacts with Itch (physical association). anti bait coimmunoprecipitation, bone marrow, PMID 21478879
- Notch1 interacts with Nos2 (physical association; Nos2 dna). chromatin immunoprecipitation assays, macrophage, ascites, PMID 19662631
- Notch1 interacts with Prf1 (physical association; Prf1 dna). chromatin immunoprecipitation assays, macrophage, splenocyte, PMID 19265115
- Notch1 interacts with Tnf (physical association; Tnf dna). chromatin immunoprecipitation assays, macrophage, ascites, PMID 19662631
- Ubiquitination reaction involving Notch1 and Itch (ubiquitination reaction; Itch as enzyme, Notch1 as enzyme target). enzymatic study, PMID 10940313
- Xiap physically interacts with Notch1 (physical interaction). anti tag coimmunoprecipitation, kidney cell line, PMID 17318174; gst pull down, PMID 17318174